BioModels BIOMD0000000602: Stavrum2013 - Tryptophan Metabolism in Liver

Organism: Homo sapiens
Publication: PMID 24129579
Annotated as: GO:0006587, GO:0006568

Stavrum2013 - Tryptophan Metabolism in Liver
This model is described in the article:
Model of tryptophan metabolism, readily scalable using tissue-specific gene expression data.
Stavrum AK, Heiland I, Schuster S, Puntervoll P, Ziegler M.
J. Biol. Chem. 2013 Nov; 288(48): 34555-34566
Abstract:
Tryptophan is utilized in various metabolic routes including protein synthesis, serotonin, and melatonin synthesis and the kynurenine pathway. Perturbations in these pathways have been associated with neurodegenerative diseases and cancer. Here we present a comprehensive kinetic model of the complex network of human tryptophan metabolism based upon existing kinetic data for all enzymatic conversions and transporters. By integrating tissue-specific expression data, modeling tryptophan metabolism in liver and brain returned intermediate metabolite concentrations in the physiological range. Sensitivity and metabolic control analyses identified expected key enzymes to govern fluxes in the branches of the network. Combining tissue-specific models revealed a considerable impact of the kynurenine pathway in liver on the concentrations of neuroactive derivatives in the brain. Moreover, using expression data from a cancer study predicted metabolite changes that resembled the experimental observations. We conclude that the combination of the kinetic model with expression data represents a powerful diagnostic tool to predict alterations in tryptophan metabolism. The model is readily scalable to include more tissues, thereby enabling assessment of organismal tryptophan metabolism in health and disease.

Compartments: Cytosol (size 1)

Species
- M_3HAA: symbol M_3hanthrn_c; initial 3.29768e-06; CHEBI:15793
- M_5HFKyn: symbol M_5hoxnfkyn_c; initial 2.32853e-10; CHEBI:2065
- M_5HTrp: symbol M_5htrp_c; initial 9.86485e-07; CHEBI:28171
- M_5HKyn: symbol M_5hxkyn_c; initial 0; fixed; CHEBI:36408
- M_FKyn: symbol M_Lfmkynr_c; initial 2.184e-05; CHEBI:18377
- M_L-Kyn: symbol M_Lkynr_c; initial 0.00263244; CHEBI:16946; KEGG C00328
- M_AHCys: symbol M_ahcys_c; initial 1; fixed; CHEBI:16680
- M_Ketoglutarate: symbol M_akg_c; initial 1; fixed; CHEBI:16810
- M_L_ALA: symbol M_ala_DASH_L_c; initial 1; fixed; CHEBI:16977
- M_AMet: symbol M_amet_c; initial 1; fixed; CHEBI:15414
- M_AA: symbol M_anth_c; initial 0; fixed; CHEBI:30754
- M_Acms: symbol M_cmusa_c; initial 1.12182e-05; CHEBI:995
- M_Dhbpt: symbol M_dhbpt_c; initial 1; fixed; CHEBI:43120; KEGG C00268
- M_Formate: symbol M_for_c; initial 0; fixed; CHEBI:15740
- M_LGlu: symbol M_glu_DASH_L_c; initial 0; fixed; CHEBI:29985
- M_3HKyn: symbol M_hLkynr_c; initial 1.1966e-05; CHEBI:36408
- M_IndolAc: symbol M_id3acald_c; initial 0; fixed; CHEBI:28311
- M_IndolP: symbol M_indpyr_c; initial 0; fixed; CHEBI:29750
- M_MTrypta: symbol M_nmtrpta_c; initial 2.59947e-09; CHEBI:28136
- M_Quin: symbol M_quln_c; initial 1.7845e-15; CHEBI:16675
- M_Serotonin: symbol M_srtn_c; initial 7.76307e-08; CHEBI:28790
- M_Thbpt: symbol M_thbpt; initial 1; fixed; CHEBI:15372
- M_tRNA: symbol M_trna_trp_c; initial 1e-05; fixed; CHEBI:17843
- M_Trp: symbol M_trp_DASH_L_c; initial 0.000120064; CHEBI:27897
- M_Trp_tRNA: symbol M_trp_L_trna_c; initial 0; fixed; CHEBI:29181
- M_Trypta: symbol M_trypta_c; initial 3.5909e-09; CHEBI:16765
- M_AMP: symbol M_amp_c; initial 1; fixed; CHEBI:16027
- M_ATP: symbol M_atp_c; initial 1; fixed; CHEBI:15422
- M_CO2: symbol M_co2_c; initial 1; fixed; CHEBI:16526
- M_H2O2: symbol M_h2o2_c; initial 0; fixed; CHEBI:16240
- M_H2O: symbol M_h2o_c; initial 1; fixed; CHEBI:15377
- M_H: symbol M_h_c; initial 1; fixed; CHEBI:29235
- M_NADP: symbol M_nadp_c; initial 0; fixed; CHEBI:18009
- M_NADPH: symbol M_nadph_c; initial 0.03; fixed; CHEBI:16474
- M_NH4: symbol M_nh4_c; initial 0; fixed; CHEBI:28938
- M_O2: symbol M_o2_c; initial 1; fixed; CHEBI:15379
- M_O2s: symbol M_o2s_c; initial 0; fixed; CHEBI:18422
- M_PPi: symbol M_ppi_c; initial 0; fixed; CHEBI:18361
- M_Cin: symbol M_Cinnavalininate_c; initial 1; fixed; CHEBI:3715
- M_Kyna: symbol M_kynate_c; initial 1; fixed; CHEBI:18344
- Trp_ex: symbol TRP_ex; initial 0.005; fixed; CHEBI:27897
- M_NaMN: symbol M_nicrnt_c; initial 9.50021e-16; CHEBI:15763
- M_PRPP: symbol M_prpp_c; initial 1; fixed; CHEBI:17111
- M_FAA: symbol M_nformanth_c; initial 7.14153e-09; CHEBI:36575
- M_NAAD: symbol M_dnad_c; initial 0; fixed; CHEBI:18304
- M_Am6sa: symbol M_am6sa_c; initial 1; fixed; CHEBI:15745
- M_5HAc: symbol M_5hoxindact_c; initial 1; fixed; CHEBI:50157
- M_NAcSet: symbol M_Nacsertn_c; initial 0; fixed; CHEBI:28136
- M_AcetylCoA: symbol M_accoa_c; initial 1; fixed; CHEBI:15351
- M_CoA: symbol M_coa_c; initial 1; fixed; CHEBI:15346
- M_Xanth: symbol M_Xanthurenate; initial 0; fixed; CHEBI:10072
- M_F5HKyn: symbol M_f5hoxkyn_c; initial 0; fixed; CHEBI:28736
- M_MMTrypta: symbol M_nndmtrpta_c; initial 0; fixed; CHEBI:28969
- M_NMSer: symbol M_nmsrtn_c; initial 0; fixed; CHEBI:48294
- M_Nactrypta: symbol M_Nactrypta_c; initial 0; fixed; CHEBI:55469
- M_LKyn_ex: symbol M_Lkynr_ex; initial 0; fixed; CHEBI:16946

Reactions
1. IL4I1: M_Trp + M_H2O + M_O2 => M_IndolP + M_NH4 + M_H2O2
   modifiers: M_H2O, M_O2, M_Trp
   rate = Cytosol * kcat * E_T * M_trp_DASH_L_c * M_o2_c * M_h2o_c * scaling / (Ka * Kb + Kb * M_trp_DASH_L_c + Ka * M_o2_c + M_trp_DASH_L_c * M_o2_c)
   with E_T = 2046.74, Ka = 6.5, Kb = 1.2, kcat = 1
   EC 1.4.3.2, KEGG R00677, GeneID 259307, PMID 15383589
2. TDO: M_Trp + M_O2 => M_FKyn
   modifiers: M_O2, M_Trp
   rate = Cytosol * kcat * E_T * M_trp_DASH_L_c * M_o2_c * scaling / (Ka * Kb + Ka * M_o2_c + Kb * M_trp_DASH_L_c + M_trp_DASH_L_c * M_o2_c)
   with E_T = 943912, Ka = 0.222, Kb = 0.037, kcat = 1.4
   EC 1.13.11.11, KEGG R00678, GeneID 6999, PMID 18370401
3. DDC_Trypta: M_Trp => M_Trypta + M_CO2
   modifiers: M_5HTrp (lowers the rate), M_Trp
   rate = Cytosol * DDC_E_T * kcat_B * scaling * M_trp_DASH_L_c * DDC_Km_5htrp / (DDC_Km_trp_DASH_L * DDC_Km_5htrp + DDC_Km_trp_DASH_L * M_5htrp_c + DDC_Km_5htrp * M_trp_DASH_L_c)
   with kcat_B = 0.38
   KEGG R00685, EC 4.1.1.28, GeneID 1644, PMID 4991409
   km and kcat values taken from 4991409 (pig)
4. KYNU_L-Kyn: M_L-Kyn + M_H2O => M_AA + M_L_ALA
   modifiers: M_3HKyn (lowers the rate), M_FKyn (lowers the rate), M_L-Kyn
   rate = Cytosol * KYNU_E_T * kcat_A * scaling * M_Lkynr_c * KYNU_Km_hLkynr * KYNU_Km_Lfmkynr / (KYNU_Km_Lkynr * KYNU_Km_hLkynr * KYNU_Km_Lfmkynr + KYNU_Km_hLkynr * KYNU_Km_Lfmkynr * M_Lkynr_c + KYNU_Km_Lkynr * KYNU_Km_Lfmkynr * M_hLkynr_c + KYNU_Km_Lkynr * KYNU_Km_hLkynr * M_Lfmkynr_c)
   with kcat_A = 0.23
   EC 3.7.1.3, KEGG R00987, GeneID 8942, PMID 19143568, PMID 457635, PMID 17300176
5. TPH1: M_Thbpt + M_Trp + M_O2 => M_5HTrp + M_Dhbpt + M_H2O
   modifiers: M_O2, M_Thbpt, M_Trp
   rate = Cytosol * kcat * E_T * M_trp_DASH_L_c * M_o2_c * M_thbpt * scaling / (Ka * Kb + Kb * M_trp_DASH_L_c + Ka * M_o2_c + M_trp_DASH_L_c * M_o2_c)
   with E_T = 503.141, Ka = 0.0228, Kb = 0.109, kcat = 0.57
   EC 1.14.16.4, KEGG R01814, GeneID 7166, PMID 15663479, PMID 19816759
6. KAT1_L-Kyn: M_L-Kyn + M_Ketoglutarate => M_Kyna + M_LGlu
   modifiers: M_3HKyn (lowers the rate), M_L-Kyn
   rate = Cytosol * AADAT_E_T_kat1 * AADAT_kcat_Lkynr * scaling * M_Lkynr_c * AADAT_Km_hLkynr / (AADAT_Km_Lkynr * AADAT_Km_hLkynr + AADAT_Km_Lkynr * M_hLkynr_c + AADAT_Km_hLkynr * M_Lkynr_c)
   KEGG R01956, EC 2.6.1.7, GeneID 883, PMID 18620547
7. AFMID_FKyn: M_FKyn + M_H2O => M_Formate + M_L-Kyn
   modifiers: M_5HFKyn, M_FAA (lowers the rate), M_FKyn
   rate = Cytosol * AFMID_E_T * kcat_A * scaling * M_Lfmkynr_c * AFMID_Km_5hoxnfky * AFMID_Km_nformanth / (AFMID_Km_Lfmkynr * AFMID_Km_5hoxnfky * AFMID_Km_nformanth + AFMID_Km_5hoxnfky * AFMID_Km_nformanth * M_Lfmkynr_c + AFMID_Km_Lfmkynr * AFMID_Km_nformanth * M_5hoxnfkyn_c + AFMID_Km_Lfmkynr * AFMID_Km_5hoxnfky * M_nformanth_c)
   with kcat_A = 100
   EC 3.5.1.9, KEGG R01959, GeneID 125061, PMID 4190298
8. KMO: M_L-Kyn + M_O2 + M_NADPH + M_H => M_3HKyn + M_NADP + M_H2O
   modifiers: M_L-Kyn, M_H, M_NADPH, M_O2
   rate = Cytosol * kcat * E_T * M_Lkynr_c * M_o2_c * M_nadph_c * M_h_c * scaling / (Ka * Kb * Kc + M_Lkynr_c * Kb * Kc + M_o2_c * Ka * Kc + M_nadph_c * Ka * Kb + M_Lkynr_c * M_o2_c * Kc + M_o2_c * M_nadph_c * Ka + M_Lkynr_c * M_nadph_c * Kb + M_Lkynr_c * M_o2_c * M_nadph_c)
   with E_T = 9766.18, Ka = 0.1, Kb = 0.071, Kc = 0.153, kcat = 2.2
   EC 1.14.13.9, KEGG R01960, GeneID 8564, PMID 16973376, PMID 10672018+
9. INMT_Trypta: M_AMet + M_Trypta => M_AHCys + M_MTrypta
   modifiers: M_MTrypta, M_Serotonin (lowers the rate), M_Trypta
   rate = Cytosol * IMNT_E_T * kcat_A * scaling * M_trypta_c * IMNT_Km_nmtrpta * IMNT_Km_srtn / (IMNT_Km_trypta * IMNT_Km_nmtrpta * IMNT_Km_srtn + IMNT_Km_nmtrpta * IMNT_Km_srtn * M_trypta_c + IMNT_Km_trypta * IMNT_Km_srtn * M_nmtrpta_c + IMNT_Km_trypta * IMNT_Km_nmtrpta * M_srtn_c)
   with kcat_A = 0.4
   KEGG R02174, EC 2.1.1.49, GeneID 11185, PMID 3949799, PMID 9852119
10. HAAO: M_3HAA + M_O2 => M_Acms
   modifiers: M_Quin, M_AA, M_3HAA, M_O2
   rate = Cytosol * kcat * E_T * M_3hanthrn_c * M_o2_c * scaling / (Ka * Kb + Ka * M_o2_c + Kb * M_3hanthrn_c + M_3hanthrn_c * M_o2_c)
   with E_T = 10308.4, Ka = 0.016, Kb = 0.615, kcat = 64
   EC 1.13.11.6, KEGG R02665, GeneID 23498, PMID 3112306+, PMID 12672479
11. KYNU_3HKyn: M_3HKyn + M_H2O => M_3HAA + M_L_ALA
   modifiers: M_L-Kyn (lowers the rate), M_FKyn (lowers the rate), M_3HKyn
   rate = Cytosol * KYNU_E_T * kcat_A * scaling * M_hLkynr_c * KYNU_Km_Lkynr * KYNU_Km_Lfmkynr / (KYNU_Km_hLkynr * KYNU_Km_Lkynr * KYNU_Km_Lfmkynr + KYNU_Km_Lkynr * KYNU_Km_Lfmkynr * M_hLkynr_c + KYNU_Km_hLkynr * KYNU_Km_Lfmkynr * M_Lkynr_c + KYNU_Km_hLkynr * KYNU_Km_Lkynr * M_Lfmkynr_c)
   with kcat_A = 3.5
   EC 3.7.1.3, KEGG R02668, GeneID 8942, PMID 19143568
12. DDC_5HTrp: M_5HTrp => M_Serotonin + M_CO2
   modifiers: M_Trp (lowers the rate), M_5HTrp
   rate = Cytosol * DDC_E_T * kcat_B * scaling * M_5htrp_c * DDC_Km_trp_DASH_L / (DDC_Km_5htrp * DDC_Km_trp_DASH_L + DDC_Km_5htrp * M_trp_DASH_L_c + DDC_Km_trp_DASH_L * M_5htrp_c)
   with kcat_B = 2
   EC 4.1.1.28, KEGG R02701, GeneID 1644, PMID 18547057
13. IDO_5HTrp: M_5HTrp + M_O2 => M_5HFKyn
   modifiers: M_Trp (lowers the rate), M_Serotonin (lowers the rate), M_5HTrp, M_O2
   rate = Cytosol * kcat * IDO_E_T * M_5htrp_c * M_o2_c * IDO_Km_trp_DASH_L * IDO_Km_srtn * scaling / (IDO_Km_5htrp * IDO_Km_O2 * IDO_Km_trp_DASH_L * IDO_Km_srtn + M_5htrp_c * IDO_Km_O2 * IDO_Km_trp_DASH_L * IDO_Km_srtn + M_o2_c * IDO_Km_5htrp * IDO_Km_trp_DASH_L * IDO_Km_srtn + M_trp_DASH_L_c * IDO_Km_5htrp * IDO_Km_O2 * IDO_Km_srtn + M_srtn_c * IDO_Km_5htrp * IDO_Km_O2 * IDO_Km_trp_DASH_L + M_5htrp_c * M_o2_c * IDO_Km_trp_DASH_L * IDO_Km_srtn + M_trp_DASH_L_c * M_o2_c * IDO_Km_5htrp * IDO_Km_srtn + M_srtn_c * M_o2_c * IDO_Km_5htrp * IDO_Km_trp_DASH_L)
   with kcat = 0.043
   EC 1.13.11.52, KEGG R02702, GeneID 3620, PMID 26687, PMID 19737010
14. WARS: M_ATP + M_Trp + M_tRNA => M_AMP + M_PPi + M_Trp_tRNA
   modifiers: M_ATP, M_tRNA, M_Trp
   rate = Cytosol * kcat * E_T * M_trp_DASH_L_c * M_trna_trp_c * M_atp_c * scaling / (Ka * Kb + Kb * M_trp_DASH_L_c + Ka * M_trna_trp_c + M_trp_DASH_L_c * M_trna_trp_c)
   with E_T = 15961.5, Ka = 0.0074, Kb = 0.0011, kcat = 1.1
   EC 6.1.1.2, KEGG R03664, GeneID 7453, PMID 11676605
15. AFMID_5HFKyn: M_5HFKyn + M_H2O => M_5HKyn + M_Formate
   modifiers: M_FKyn (lowers the rate), M_FAA (lowers the rate), M_5HFKyn
   rate = Cytosol * AFMID_E_T * kcat_A * scaling * M_5hoxnfkyn_c * AFMID_Km_Lfmkynr * AFMID_Km_nformanth / (AFMID_Km_5hoxnfky * AFMID_Km_Lfmkynr * AFMID_Km_nformanth + AFMID_Km_Lfmkynr * AFMID_Km_nformanth * M_5hoxnfkyn_c + AFMID_Km_5hoxnfky * AFMID_Km_nformanth * M_Lfmkynr_c + AFMID_Km_5hoxnfky * AFMID_Km_Lfmkynr * M_nformanth_c)
   with kcat_A = 100
   KEGG R04911, EC 3.5.1.9, GeneID 125061, PMID 4135014
16. Quinolic Acid formation (spontaneous): M_Acms => M_Quin
   modifier: M_Acms
   rate = Cytosol * k1 * M_cmusa_c
   with k1 = 0.00025
   PMID 15656614
17. MAOA_Trypta: M_Trypta + M_H2O + M_O2 => M_IndolAc + M_NH4 + M_H2O2
   modifiers: M_Serotonin (lowers the rate), M_Trypta
   rate = Cytosol * MAOA_E_T * kcat_B * scaling * M_trypta_c * MAO_Km_srtn / (MAO_Km_trypta * MAO_Km_srtn + MAO_Km_trypta * M_srtn_c + MAO_Km_srtn * M_trypta_c)
   with kcat_B = 3.5
   EC 1.4.3.4, KEGG R02173, GeneID 4128, PMID 11754741
18. Cinnavalinate formation: 2 M_3HAA + 4 M_O2 => M_Cin + 2 M_O2s + 2 M_H2O2 + 2 M_H
   modifiers: M_3HAA, M_O2
   rate = Cytosol * k1 * M_3hanthrn_c^e1 * M_o2_c^e2
   with e1 = 2, e2 = 4, k1 = 5.6667e-05
   EC 1.11.1.6, KEGG R02670, PMID 2949752
19. Tryptophan_Transport Slc7a5: Trp_ex <=> M_Trp
   modifiers: M_LKyn_ex (lowers the rate), M_L-Kyn (lowers the rate), M_Trp, Trp_ex
   rate = Cytosol * scaling * (Transporter_E_T_Slc7a5 * Transporter_kcat_Trp * TRP_ex / Transporter_Km_Trp_Slc7a5 - Transporter_E_T_Slc7a5 * Transporter_kcat_Trp * M_trp_DASH_L_c / Transporter_Km_Trp_Slc7a5) / (1 + TRP_ex / Transporter_Km_Trp_Slc7a5 + M_Lkynr_ex / Transporter_Km_Lkynr + M_trp_DASH_L_c / Transporter_Km_Trp_Slc7a5 + M_Lkynr_c / Transporter_Km_Lkynr)
   UniProt Q01650 SLC7A5, GeneID 8140, PMID 2872885
20. IDO: M_Trp + M_O2 => M_FKyn
   modifiers: M_5HTrp (lowers the rate), M_Serotonin (lowers the rate), M_O2, M_Trp
   rate = Cytosol * kcat * IDO_E_T * M_trp_DASH_L_c * M_o2_c * IDO_Km_5htrp * IDO_Km_srtn * scaling / (IDO_Km_trp_DASH_L * IDO_Km_O2 * IDO_Km_5htrp * IDO_Km_srtn + M_trp_DASH_L_c * IDO_Km_O2 * IDO_Km_5htrp * IDO_Km_srtn + M_o2_c * IDO_Km_trp_DASH_L * IDO_Km_5htrp * IDO_Km_srtn + M_5htrp_c * IDO_Km_trp_DASH_L * IDO_Km_O2 * IDO_Km_srtn + M_srtn_c * IDO_Km_trp_DASH_L * IDO_Km_O2 * IDO_Km_5htrp + M_trp_DASH_L_c * M_o2_c * IDO_Km_5htrp * IDO_Km_srtn + M_5htrp_c * M_o2_c * IDO_Km_trp_DASH_L * IDO_Km_srtn + M_srtn_c * M_o2_c * IDO_Km_trp_DASH_L * IDO_Km_5htrp)
   with kcat = 1.65
   EC 1.13.11.52, KEGG R00678, GeneID 3620, PMID 26687, PMID 19737010
21. QPRT: M_H + M_PRPP + M_Quin => M_CO2 + M_NaMN + M_PPi
   modifiers: M_H, M_PRPP, M_Quin
   rate = Cytosol * kcat * E_T * M_quln_c * M_prpp_c * M_h_c * scaling / (Ka * Kb + Kb * M_quln_c + Ka * M_prpp_c + M_quln_c * M_prpp_c)
   with E_T = 138709, Ka = 0.022, Kb = 0.023, kcat = 0.255
   KEGG R03348, EC 2.4.2.19, GeneID 23475, PMID 17868694
22. KYNU_FKyn: M_FKyn + M_H2O => M_FAA + M_L_ALA
   modifiers: M_L-Kyn (lowers the rate), M_3HKyn (lowers the rate), M_FKyn
   rate = Cytosol * KYNU_E_T * kcat_A * scaling * M_Lfmkynr_c * KYNU_Km_Lkynr * KYNU_Km_hLkynr / (KYNU_Km_Lfmkynr * KYNU_Km_Lkynr * KYNU_Km_hLkynr + KYNU_Km_Lkynr * KYNU_Km_hLkynr * M_Lfmkynr_c + KYNU_Km_Lfmkynr * KYNU_Km_hLkynr * M_Lkynr_c + KYNU_Km_Lfmkynr * KYNU_Km_Lkynr * M_hLkynr_c)
   with kcat_A = 0.013
   KEGG R03936, EC 3.7.1.3, GeneID 8942, PMID 118164
23. AFMID_FAA: M_FAA + M_H2O => M_Formate + M_AA
   modifiers: M_FKyn (lowers the rate), M_5HFKyn, M_FAA
   rate = Cytosol * AFMID_E_T * kcat_A * scaling * M_nformanth_c * AFMID_Km_Lfmkynr * AFMID_Km_5hoxnfky / (AFMID_Km_nformanth * AFMID_Km_Lfmkynr * AFMID_Km_5hoxnfky + AFMID_Km_Lfmkynr * AFMID_Km_5hoxnfky * M_nformanth_c + AFMID_Km_nformanth * AFMID_Km_5hoxnfky * M_Lfmkynr_c + AFMID_Km_nformanth * AFMID_Km_Lfmkynr * M_5hoxnfkyn_c)
   with kcat_A = 13.57
   KEGG R00988, EC 3.5.1.9, GeneID 125061, PMID 4190298
24. NMNAT1: M_ATP + M_H + M_NaMN => M_NAAD + M_PPi
   modifiers: M_ATP, M_H, M_NaMN
   rate = Cytosol * E_T * kcat * M_nicrnt_c * M_h_c * M_atp_c * scaling / (Km + M_nicrnt_c)
   with E_T = 4658.65, Km = 0.0677, kcat = 42.9
   EC 2.7.7.1, KEGG R03005, GeneID 64802, PMID 17402747
   Km and kcat values taken from 17402747
25. ACMSD: M_Acms => M_Am6sa + M_CO2
   modifiers: M_Quin, M_Kyna, M_Acms
   rate = Cytosol * E_T * kcat * M_cmusa_c * scaling / (Km + M_cmusa_c)
   with E_T = 48858.2, Km = 0.0065, kcat = 1
   EC 4.1.1.45, KEGG R04323, GeneID 130013, PMID 17288562
26. MAOA_Serotonin: M_Serotonin + M_H2O + M_O2 => M_5HAc + M_H2O2 + M_NH4
   modifiers: M_Trypta (lowers the rate), M_5HKyn, M_Serotonin
   rate = Cytosol * MAOA_E_T * kcat_B * scaling * M_srtn_c * MAO_Km_trypta / (MAO_Km_srtn * MAO_Km_trypta + MAO_Km_srtn * M_trypta_c + MAO_Km_trypta * M_srtn_c)
   with kcat_B = 18.6
   EC 1.4.3.4, KEGG R02908, GeneID 4128, PMID 15848762
27. AANAT_Serotonin: M_AcetylCoA + M_Serotonin => M_NAcSet + M_CoA + M_H
   modifiers: M_Trypta, M_Serotonin
   rate = Cytosol * AANAT_E_T * kcat_B * scaling * M_srtn_c * AANAT_Km_trypta / (AANAT_Km_Srtn * AANAT_Km_trypta + AANAT_Km_Srtn * M_trypta_c + AANAT_Km_trypta * M_srtn_c)
   with kcat_B = 25.9
   KEGG R02911, EC 2.3.1.87, GeneID 15, PMID 15477086
28. KAT1_3HKyn: M_3HKyn + M_Ketoglutarate => M_Xanth + M_LGlu
   modifiers: M_L-Kyn (lowers the rate), M_3HKyn
   rate = Cytosol * AADAT_E_T_kat1 * AADAT_kcat_hLkynr * scaling * M_hLkynr_c * AADAT_Km_Lkynr / (AADAT_Km_hLkynr * AADAT_Km_Lkynr + AADAT_Km_hLkynr * M_Lkynr_c + AADAT_Km_Lkynr * M_hLkynr_c)
   EC 2.6.1.7, KEGG R04171, GeneID 883, PMID 18620547
29. IDO_Serotonin: M_Serotonin + M_O2 => M_F5HKyn
   modifiers: M_5HTrp (lowers the rate), M_Trp (lowers the rate), M_O2, M_Serotonin
   rate = Cytosol * kcat * IDO_E_T * M_srtn_c * M_o2_c * IDO_Km_5htrp * IDO_Km_trp_DASH_L * scaling / (IDO_Km_srtn * IDO_Km_O2 * IDO_Km_5htrp * IDO_Km_trp_DASH_L + M_srtn_c * IDO_Km_O2 * IDO_Km_5htrp * IDO_Km_trp_DASH_L + M_o2_c * IDO_Km_srtn * IDO_Km_5htrp * IDO_Km_trp_DASH_L + M_5htrp_c * IDO_Km_srtn * IDO_Km_O2 * IDO_Km_trp_DASH_L + M_trp_DASH_L_c * IDO_Km_srtn * IDO_Km_O2 * IDO_Km_5htrp + M_srtn_c * M_o2_c * IDO_Km_5htrp * IDO_Km_trp_DASH_L + M_5htrp_c * M_o2_c * IDO_Km_srtn * IDO_Km_trp_DASH_L + M_trp_DASH_L_c * M_o2_c * IDO_Km_srtn * IDO_Km_5htrp)
   with kcat = 0.002
   KEGG R02909, EC 1.13.11.52, GeneID 3620, PMID 19737010, PMID 26687
30. INMT_MTrypta: M_AMet + M_MTrypta => M_AHCys + M_MMTrypta
   modifiers: M_Serotonin (lowers the rate), M_Trypta (lowers the rate), M_MTrypta
   rate = Cytosol * IMNT_E_T * kcat_A * scaling * M_nmtrpta_c * IMNT_Km_srtn * IMNT_Km_trypta / (IMNT_Km_nmtrpta * IMNT_Km_srtn * IMNT_Km_trypta + IMNT_Km_srtn * IMNT_Km_trypta * M_nmtrpta_c + IMNT_Km_nmtrpta * IMNT_Km_trypta * M_srtn_c + IMNT_Km_nmtrpta * IMNT_Km_srtn * M_trypta_c)
   with kcat_A = 0.176
   EC 2.1.1.49, GeneID 11185, PMID 9852119
31. INMT_Serotonin: M_AMet + M_Serotonin => M_AHCys + M_NMSer
   modifiers: M_MTrypta (lowers the rate), M_Trypta (lowers the rate), M_Serotonin
   rate = Cytosol * IMNT_E_T * kcat_A * scaling * M_srtn_c * IMNT_Km_nmtrpta * IMNT_Km_trypta / (IMNT_Km_srtn * IMNT_Km_nmtrpta * IMNT_Km_trypta + IMNT_Km_nmtrpta * IMNT_Km_trypta * M_srtn_c + IMNT_Km_srtn * IMNT_Km_trypta * M_nmtrpta_c + IMNT_Km_srtn * IMNT_Km_nmtrpta * M_trypta_c)
   with kcat_A = 0.044
   KEGG R02910, EC 2.1.1.49, GeneID 11185, PMID 9852119
32. KAT2_3HKyn: M_3HKyn + M_Ketoglutarate => M_Xanth + M_LGlu
   modifiers: M_L-Kyn (lowers the rate), M_3HKyn
   rate = Cytosol * AADAT_E_T_kat2 * AADAT_kcat_hLkynr * scaling * M_hLkynr_c * AADAT_Km_Lkynr / (AADAT_Km_hLkynr * AADAT_Km_Lkynr + AADAT_Km_hLkynr * M_Lkynr_c + AADAT_Km_Lkynr * M_hLkynr_c)
   KEGG R04171, EC 2.6.1.7, GeneID 51166, PMID 18620547
33. KAT3_3HKyn: M_3HKyn + M_Ketoglutarate => M_Xanth + M_LGlu
   modifiers: M_L-Kyn (lowers the rate), M_3HKyn
   rate = Cytosol * AADAT_E_T_kat3 * AADAT_kcat_hLkynr * scaling * M_hLkynr_c * AADAT_Km_Lkynr / (AADAT_Km_hLkynr * AADAT_Km_Lkynr + AADAT_Km_hLkynr * M_Lkynr_c + AADAT_Km_Lkynr * M_hLkynr_c)
   KEGG R04171, EC 2.6.1.7, GeneID 56267, PMID 18620547
34. KAT2_L-Kyn: M_L-Kyn + M_Ketoglutarate => M_Kyna + M_LGlu
   modifiers: M_3HKyn (lowers the rate), M_L-Kyn
   rate = Cytosol * AADAT_E_T_kat2 * AADAT_kcat_Lkynr * scaling * M_Lkynr_c * AADAT_Km_hLkynr / (AADAT_Km_Lkynr * AADAT_Km_hLkynr + AADAT_Km_Lkynr * M_hLkynr_c + AADAT_Km_hLkynr * M_Lkynr_c)
   KEGG R01956, EC 2.6.1.7, GeneID 51166, PMID 18620547
35. KAT3_L-Kyn: M_L-Kyn + M_Ketoglutarate => M_Kyna + M_LGlu
   modifiers: M_3HKyn (lowers the rate), M_L-Kyn
   rate = Cytosol * AADAT_E_T_kat3 * AADAT_kcat_Lkynr * scaling * M_Lkynr_c * AADAT_Km_hLkynr / (AADAT_Km_Lkynr * AADAT_Km_hLkynr + AADAT_Km_Lkynr * M_hLkynr_c + AADAT_Km_hLkynr * M_Lkynr_c)
   KEGG R01956, EC 2.6.1.7, GeneID 56267, PMID 18620547
36. MAOB_Serotonin: M_Serotonin + M_H2O + M_O2 => M_5HAc + M_H2O2 + M_NH4
   modifiers: M_Trypta (lowers the rate), M_5HKyn, M_Serotonin
   rate = Cytosol * MAOB_E_T * kcat_B * scaling * M_srtn_c * MAO_Km_trypta / (MAO_Km_srtn * MAO_Km_trypta + MAO_Km_srtn * M_trypta_c + MAO_Km_trypta * M_srtn_c)
   with kcat_B = 18.6
   KEGG R02908, EC 1.4.3.4, GeneID 4129, PMID 15848762
37. MAOB_Trypta: M_Trypta + M_H2O + M_O2 => M_IndolAc + M_NH4 + M_H2O2
   modifiers: M_Serotonin (lowers the rate), M_Trypta
   rate = Cytosol * MAOB_E_T * kcat_B * scaling * M_trypta_c * MAO_Km_srtn / (MAO_Km_trypta * MAO_Km_srtn + MAO_Km_trypta * M_srtn_c + MAO_Km_srtn * M_trypta_c)
   with kcat_B = 3.5
   KEGG R02173, EC 1.4.3.4, GeneID 4129, PMID 11754741
38. AANAT_Trypta: M_AcetylCoA + M_Trypta => M_Nactrypta + M_CoA + M_H
   modifiers: M_Serotonin (lowers the rate), M_Trypta
   rate = Cytosol * AANAT_E_T * kcat_B * scaling * M_trypta_c * AANAT_Km_Srtn / (AANAT_Km_trypta * AANAT_Km_Srtn + AANAT_Km_trypta * M_srtn_c + AANAT_Km_Srtn * M_trypta_c)
   with kcat_B = 25.9
   EC 2.3.1.87, GeneID 15, PMID 15477086, PMID 18771288
39. TPH2: M_Thbpt + M_Trp + M_O2 => M_5HTrp + M_Dhbpt + M_H2O
   modifiers: M_O2, M_Thbpt, M_Trp
   rate = Cytosol * kcat * E_T * M_trp_DASH_L_c * M_o2_c * M_thbpt * scaling / (Ka * Kb + Kb * M_trp_DASH_L_c + Ka * M_o2_c + M_trp_DASH_L_c * M_o2_c)
   with E_T = 235.128, Ka = 0.0403, Kb = 0.273, kcat = 0.18
   KEGG R01814, EC 1.14.16.4, GeneID 121278, PMID 15663479, PMID 19816759
40. Tryptophan_Transport Slc7a8: Trp_ex <=> M_Trp
   modifiers: M_LKyn_ex (lowers the rate), M_L-Kyn (lowers the rate), M_Trp, Trp_ex
   rate = Cytosol * scaling * (Transporter_E_T_Slc7a8 * Transporter_kcat_Trp * TRP_ex / Transporter_Km_Trp_Slc7a8 - Transporter_E_T_Slc7a8 * Transporter_kcat_Trp * M_trp_DASH_L_c / Transporter_Km_Trp_Slc7a8) / (1 + TRP_ex / Transporter_Km_Trp_Slc7a8 + M_Lkynr_ex / Transporter_Km_Lkynr + M_trp_DASH_L_c / Transporter_Km_Trp_Slc7a8 + M_Lkynr_c / Transporter_Km_Lkynr)
   UniProt Q9UHI5 SLC7A8, GeneID 23428, PMID 2872885
41. Lkynr_Transporter_Slc7a5: M_L-Kyn <=> M_LKyn_ex
   modifiers: M_Trp (lowers the rate), Trp_ex (lowers the rate), M_L-Kyn, M_LKyn_ex
   rate = Cytosol * scaling * (Transporter_E_T_Slc7a5 * Transporter_kcat_Lkynr * M_Lkynr_c / Transporter_Km_Lkynr - Transporter_E_T_Slc7a5 * Transporter_kcat_Lkynr * M_Lkynr_ex / Transporter_Km_Lkynr) / (1 + M_Lkynr_c / Transporter_Km_Lkynr + M_trp_DASH_L_c / Transporter_Km_Trp_Slc7a5 + M_Lkynr_ex / Transporter_Km_Lkynr + TRP_ex / Transporter_Km_Trp_Slc7a5)
   UniProt Q01650 SLC7A5, GeneID 8140, PMID 2723766, PMID 2872885
42. Lkynr_Transporter_Slc7a8: M_L-Kyn <=> M_LKyn_ex
   modifiers: M_Trp (lowers the rate), Trp_ex (lowers the rate), M_L-Kyn, M_LKyn_ex
   rate = Cytosol * scaling * (Transporter_E_T_Slc7a8 * Transporter_kcat_Lkynr * M_Lkynr_c / Transporter_Km_Lkynr - Transporter_E_T_Slc7a8 * Transporter_kcat_Lkynr * M_Lkynr_ex / Transporter_Km_Lkynr) / (1 + M_Lkynr_c / Transporter_Km_Lkynr + M_trp_DASH_L_c / Transporter_Km_Trp_Slc7a8 + M_Lkynr_ex / Transporter_Km_Lkynr + TRP_ex / Transporter_Km_Trp_Slc7a8)
   UniProt Q9UHI5 SLC7A8, GeneID 23428, PMID 2723766, PMID 2872885

Parameters
scaling = 1; AADAT_E_T_kat1 (KAT1_E_T) = 9455.14; AADAT_E_T_kat2 (KAT2_E_T) = 7744.32; AADAT_E_T_kat3 (KAT3_E_T) = 15588.2; AADAT_Km_hLkynr (KAT_Km_3HKyn) = 3.8; AADAT_Km_Lkynr (KAT_Km_L-kyn) = 4.7; AANAT_E_T = 2770.97; AANAT_Km_Srtn (AANAT_Km_Serotonin) = 1.35; AANAT_Km_trypta (AANAT_Km_Trypta) = 0.88; AFMID_E_T = 15820.2; AFMID_Km_5hoxnfky (AFMID_Km_5HFKyn) = 0.4; AFMID_Km_Lfmkynr (AFMID_Km_FKyn) = 0.05
AFMID_Km_nformanth (AFMID_Km_FAA) = 0.211; DDC_E_T = 36074.9; DDC_Km_5htrp = 0.049; DDC_Km_trp_DASH_L (DDC_Km_Trp) = 10; IDO_E_T = 453.483; IDO_Km_trp_DASH_L (IDO_Km_Trp) = 0.045; IDO_Km_5htrp = 0.02; IDO_Km_srtn (IDO_Km_Serotonin) = 0.1; IMNT_E_T = 4186.59; IMNT_Km_srtn (IMNT_Km_Serotonin) = 1.38; IMNT_Km_trypta (IMNT_Km_Trypta) = 0.27; IMNT_Km_nmtrpta (IMNT_Km_MTrypta) = 0.086
KYNU_Km_hLkynr (KYNU_Km_3HKyn) = 0.028; Transporter_E_T_Slc7a8 = 2226.37; KYNU_E_T = 56601.8; KYNU_Km_Lfmkynr (KYNU_Km_FKyn) = 2.2; KYNU_Km_Lkynr (KYNU_Km_L-kyn) = 0.495; Transporter_Km_Lkynr (Transporter_Km_L-kyn) = 0.032; Transporter_Km_Trp_Slc7a8 = 0.0573; Transporter_E_T_Slc7a5 = 1961.51; Transporter_Km_Trp_Slc7a5 = 0.019; MAOA_E_T = 137205; MAOB_E_T = 294115; MAO_Km_srtn (MAO_Km_Serotonin) = 0.43
MAO_Km_trypta (MAO_Km_Trypta) = 0.033; IDO_Km_O2 = 0.042; AADAT_kcat_hLkynr (KAT_kcat_3HKyn) = 1.7; AADAT_kcat_Lkynr (KAT_kcat_L-kyn) = 9.76; Transporter_kcat_Trp = 1.3; Transporter_kcat_Lkynr (Transporter_kcat_L-kyn) = 1.3